omega-carboxyphylloquinone (cpd35046) in ModelSEED biochemistry

formula C31H43O4, charge -1, mass 479.678; SMILES CC1=C(C/C=C(\C)CCCC(C)CCCC(C)CCCC(C)C(=O)[O-])C(=O)c2ccccc2C1=O; InChIKey WHEVDLSYJXZTSV-FCDQGJHFSA-M

MetaCyc CPD-21320

Formed in:
- 3 O2 + Vitamin K1 + 3 Reduced flavin <=> 4 H2O + 4 H+ + 3 Flavin + omega-carboxyphylloquinone (rxn44665, EC 1.14.14.78)
- O2 + Reduced flavin + omega-oxophylloquinone <=> H2O + 2 H+ + Flavin + omega-carboxyphylloquinone (rxn47061)
Consumed in:
- omega-carboxyphylloquinone => D-glucuronosyl-(4E)-4-methyl-6-(3-methyl-1,4-dioxonaphthalen-2-yl)hex-4-enoate (rxn43354)